MNXR148903: (S)-stylopine synthase

Reaction: (S)-cheilanthifoline + a reduced flavin + O2 = (S)-stylopine + an oxidized flavin + 2 H2O
Not balanced or not checked.
Compounds:
- (S)-cheilanthifoline (MNXM1968; chebi:16233), C19H19NO4, charge 0, SMILES COC1=CC2=C(C=C1O)[C@@H]1CC3=C(CN1CC2)C1=C(C=C3)OCO1
- a reduced flavin (MNXM728238; chebi:62787), C12H11N4O2*, charge 0, SMILES [*]N1C2=CC(C)=C(C)C=C2NC2=C1NC(=O)NC2=O
- O2 (MNXM735438; chebi:15379), O2, charge 0, SMILES O=O
- (S)-stylopine (MNXM2760; chebi:18285), C19H17NO4, charge 0, SMILES C1=C2C[C@H]3C4=C(C=C5OCOC5=C4)CCN3CC2=C2OCOC2=C1
- an oxidized flavin (MNXM729100; chebi:60531), C12H8N4O2*, charge -1, SMILES [*]N1C2=CC(C)=C(C)C=C2N=C2C(=O)[N-]C(=O)N=C21
- H2O (WATER; mnx:WATER), H2O, charge 0, SMILES [H]O[H]
EC numbers: 1.14.19.64 ((S)-stylopine synthase)

The same reaction in each source database:
- MetaCyc 1.1.3.32-RXN: (S)-cheilanthifoline + dioxygen + a reduced [NADPH-hemoprotein reductase] => (S)-stylopine + 2 H2O + an oxidized [NADPH-hemoprotein reductase]
